perfluoroundecanoic acid
Mus musculus, Comparative Toxicogenomics Database, MeSH C586085

Perfluoroundecanoic acid results in decreased expression of mRNA:
- A2m, Baat, Cd36, Cyp2b10, Cyp3a11, Gclc, Hmgcs1, Nfe2l2, Serpina1a (PMID 23567314)

Perfluoroundecanoic acid results in increased expression of mRNA:
- Atf3, Ddit3, Gadd45b, Pdk4, Slc27a1 (PMID 23567314)

Perfluoroundecanoic acid results in increased activity of protein:
- Ppara (PMID 22107727)

Interactions in context:
- [perfluoro-n-nonanoic acid co-treated with perfluorodecanoic acid co-treated with perfluoroundecanoic acid co-treated with perfluorododecanoic acid co-treated with perfluorooctanoic acid co-treated with perfluorooctane sulfonic acid] results in increased expression of DRD2 mRNA (PMID 34371090)
- [perfluorooctane sulfonic acid co-treated with perfluorooctanoic acid co-treated with perfluorohexanesulfonic acid co-treated with perfluorodecanoic acid co-treated with perfluoro-n-heptanoic acid co-treated with perfluoroundecanoic acid co-treated with perfluoro-n-nonanoic acid] results in decreased expression of HSD3B1 mRNA (PMID 39933620)
- [perfluorooctane sulfonic acid co-treated with perfluorooctanoic acid co-treated with perfluorohexanesulfonic acid co-treated with perfluorodecanoic acid co-treated with perfluoro-n-heptanoic acid co-treated with perfluoroundecanoic acid co-treated with perfluoro-n-nonanoic acid] results in decreased expression of HSD3B1 protein (PMID 39933620)
- [perfluorooctane sulfonic acid co-treated with perfluorooctanoic acid co-treated with perfluorohexanesulfonic acid co-treated with perfluorodecanoic acid co-treated with perfluoro-n-heptanoic acid co-treated with perfluoroundecanoic acid co-treated with perfluoro-n-nonanoic acid] results in decreased expression of SOD1 mRNA (PMID 39933620)
- [perfluoro-n-nonanoic acid co-treated with perfluorodecanoic acid co-treated with perfluoroundecanoic acid co-treated with perfluorododecanoic acid co-treated with perfluorooctanoic acid co-treated with perfluorooctane sulfonic acid] results in decreased expression of TH mRNA (PMID 34371090)

Effects on cell and tissue processes:
- [perfluorooctane sulfonic acid co-treated with perfluorooctanoic acid co-treated with perfluorohexanesulfonic acid co-treated with perfluorodecanoic acid co-treated with perfluoro-n-heptanoic acid co-treated with perfluoroundecanoic acid co-treated with perfluoro-n-nonanoic acid] affects ATP metabolic process, in Granulosa Cells, Cells, Cultured, Mitochondria (PMID 39933620)
- [[perfluorooctane sulfonic acid co-treated with perfluorooctanoic acid co-treated with perfluorohexanesulfonic acid co-treated with perfluorodecanoic acid co-treated with perfluoro-n-heptanoic acid co-treated with perfluoroundecanoic acid co-treated with perfluoro-n-nonanoic acid] affects ATP metabolic process] which results in decreased abundance of Adenosine Triphosphate, in Granulosa Cells, Cells, Cultured, Mitochondria (PMID 39933620)
- [perfluorooctane sulfonic acid co-treated with perfluorooctanoic acid co-treated with perfluorohexanesulfonic acid co-treated with perfluorodecanoic acid co-treated with perfluoro-n-heptanoic acid co-treated with perfluoroundecanoic acid co-treated with perfluoro-n-nonanoic acid] affects estrogen secretion, in Granulosa Cells, Cells, Cultured, Extracellular Fluid (PMID 39933620)
- [[perfluorooctane sulfonic acid co-treated with perfluorooctanoic acid co-treated with perfluorohexanesulfonic acid co-treated with perfluorodecanoic acid co-treated with perfluoro-n-heptanoic acid co-treated with perfluoroundecanoic acid co-treated with perfluoro-n-nonanoic acid] affects estrogen secretion] which results in decreased secretion of Estradiol, in Granulosa Cells, Cells, Cultured, Extracellular Fluid (PMID 39933620)
- [perfluorooctane sulfonic acid co-treated with perfluorooctanoic acid co-treated with perfluorohexanesulfonic acid co-treated with perfluorodecanoic acid co-treated with perfluoro-n-heptanoic acid co-treated with perfluoroundecanoic acid co-treated with perfluoro-n-nonanoic acid] affects lipid oxidation, in Granulosa Cells, Cells, Cultured (PMID 39933620)
- [[perfluorooctane sulfonic acid co-treated with perfluorooctanoic acid co-treated with perfluorohexanesulfonic acid co-treated with perfluorodecanoic acid co-treated with perfluoro-n-heptanoic acid co-treated with perfluoroundecanoic acid co-treated with perfluoro-n-nonanoic acid] affects regulation of mitochondrial membrane potential] which results in increased mitochondrial depolarization, in Granulosa Cells, Cells, Cultured, Mitochondria (PMID 39933620)
- [perfluorooctane sulfonic acid co-treated with perfluorooctanoic acid co-treated with perfluorohexanesulfonic acid co-treated with perfluorodecanoic acid co-treated with perfluoro-n-heptanoic acid co-treated with perfluoroundecanoic acid co-treated with perfluoro-n-nonanoic acid] results in increased mitochondrial depolarization, in Granulosa Cells, Cells, Cultured, Mitochondria (PMID 39933620)
- [[perfluoro-n-nonanoic acid co-treated with perfluorodecanoic acid co-treated with perfluoroundecanoic acid co-treated with perfluorododecanoic acid co-treated with perfluorooctanoic acid co-treated with perfluorooctane sulfonic acid] results in increased negative regulation of dopamine biosynthetic process] which results in decreased abundance of Dopamine, in Brain (PMID 34371090)
- [perfluorooctane sulfonic acid co-treated with perfluorooctanoic acid co-treated with perfluorohexanesulfonic acid co-treated with perfluorodecanoic acid co-treated with perfluoro-n-heptanoic acid co-treated with perfluoroundecanoic acid co-treated with perfluoro-n-nonanoic acid] results in decreased oxidative phosphorylation, in Granulosa Cells, Cells, Cultured, Mitochondria (PMID 39933620)
- [perfluorooctane sulfonic acid co-treated with perfluorooctanoic acid co-treated with perfluorohexanesulfonic acid co-treated with perfluorodecanoic acid co-treated with perfluoro-n-heptanoic acid co-treated with perfluoroundecanoic acid co-treated with perfluoro-n-nonanoic acid] affects progesterone secretion, in Granulosa Cells, Cells, Cultured, Extracellular Fluid (PMID 39933620)
- [[perfluorooctane sulfonic acid co-treated with perfluorooctanoic acid co-treated with perfluorohexanesulfonic acid co-treated with perfluorodecanoic acid co-treated with perfluoro-n-heptanoic acid co-treated with perfluoroundecanoic acid co-treated with perfluoro-n-nonanoic acid] affects progesterone secretion] which results in decreased secretion of Progesterone, in Granulosa Cells, Cells, Cultured, Extracellular Fluid (PMID 39933620)
- [perfluorooctane sulfonic acid co-treated with perfluorooctanoic acid co-treated with perfluorohexanesulfonic acid co-treated with perfluorodecanoic acid co-treated with perfluoro-n-heptanoic acid co-treated with perfluoroundecanoic acid co-treated with perfluoro-n-nonanoic acid] affects reactive oxygen species metabolic process, in Granulosa Cells, Cells, Cultured (PMID 39933620)
- [[perfluorooctane sulfonic acid co-treated with perfluorooctanoic acid co-treated with perfluorohexanesulfonic acid co-treated with perfluorodecanoic acid co-treated with perfluoro-n-heptanoic acid co-treated with perfluoroundecanoic acid co-treated with perfluoro-n-nonanoic acid] affects reactive oxygen species metabolic process] which results in increased abundance of Reactive Oxygen Species, in Granulosa Cells, Cells, Cultured (PMID 39933620)
- [perfluorooctane sulfonic acid co-treated with perfluorooctanoic acid co-treated with perfluorohexanesulfonic acid co-treated with perfluorodecanoic acid co-treated with perfluoro-n-heptanoic acid co-treated with perfluoroundecanoic acid co-treated with perfluoro-n-nonanoic acid] affects regulation of mitochondrial membrane potential, in Granulosa Cells, Cells, Cultured, Mitochondria (PMID 39933620)
- [perfluorooctane sulfonic acid co-treated with perfluorooctanoic acid co-treated with perfluorohexanesulfonic acid co-treated with perfluorodecanoic acid co-treated with perfluoro-n-heptanoic acid co-treated with perfluoroundecanoic acid co-treated with perfluoro-n-nonanoic acid] results in decreased superoxide dismutase activity, in Granulosa Cells, Cells, Cultured (PMID 39933620)
